Organism: Mus musculus
Source: CORUM
Purification: anti bait coimmunoprecipitation;  far western blotting;  electrophoretic mobility supershift assay
Reference: PMID 11073985

Subunits (2):
- Mlx (MAX-like protein X): Max-like protein X 
- Mlxip (MLX interacting protein): Putative uncharacterized protein

Complex: MondoA-Mlx complex
MondoA-Mlx complexes activate transcription when targeted to the nucleus.
Functions: positive regulation of transcription, DNA-templated; DNA binding; cytoplasm; nucleus
